Reaction: H2O2 + 2 Reduced glutathione <-> 2 H2O + Oxidized glutathione (SABIO-RK)

Mus musculus: glutathione peroxidase (EC 1.11.1.9), Gpx1 (P11352). Source: Knockout of SOD1 promotes conversion of selenocysteine to dehydroalanine in murine hepatic GPX1 protein (PMID 21420488).
  Reduced glutathione + H2O2 => Oxidized glutathione + H2O; tissue liver; rate law Michaelis-Menten; pH 7, 25 °C; concentration(H2O2) 1.4e-06 to 0.00014 M, Vmax 5.317 ± 0.05 M s^-1 g^-1, kcat/Km(H2O2) 8.6e+09 ± 2.9e+08 M^-1 s^-1, Km(H2O2) 1.4e-05 ± 1e-06 M, concentration(Reduced glutathione) 0.002 M, kcat 1.18e+05 ± 1000 s^-1
  Reduced glutathione + H2O2 => Oxidized glutathione + H2O; tissue liver; rate law Michaelis-Menten; pH 7, 25 °C; Vmax 3.667 ± 0.15 M s^-1 g^-1, kcat/Km(H2O2) 3.7e+09 ± 2.5e+08 M^-1 s^-1, Km(H2O2) 2.2e-05 ± 2e-06 M, concentration(H2O2) 2e-07 to 0.00022 M, kcat 8.1e+04 ± 3000 s^-1, concentration(Reduced glutathione) 0.002 M
Oryza sativa: enzyme, GRXC6 (P55142). Source: GSH-dependent peroxidase activity of the rice (Oryza sativa) glutaredoxin, a thioltransferase (PMID 12207894).
  H2O2 + Reduced glutathione => Oxidized glutathione + H2O; rate law Michaelis-Menten; recombinant; pH 7; Vmax/Km(H2O2) 1.833 l g^-1 s^-1, concentration(H2O2) 0 to 0.003 M, concentration(Reduced glutathione) 0.0003 M, Vmax 0.001042 ± 9.667e-05 mol s^-1 g^-1, concentration(unknown compound) 2e-05 M, Km(H2O2) 0.00058 ± 0.0005 M
Rattus norvegicus: glutathione peroxidase (EC 1.11.1.9), Gpx1 (P04041), Gpx4 (P36970). Source: Control of the NADPH supply and GSH recycling for oxidative stress management in hepatoma and liver mitochondria (PMID 30053395).
  Reduced glutathione + H2O2 => Oxidized glutathione + H2O; tissue AS-30D; cofactor NADPH; rate law Michaelis-Menten; 37 °C; concentration(H2O2) 1e-05 to 0.0003 M, Vmax 9e-09 ± 3e-09 katal g^-1, concentration(Reduced glutathione) 0.0015 to 0.02 M, Km(Reduced glutathione) 0.0104 ± 0.0036 M, concentration(unknown compound) 0.04 to 0.17 mg/ml
  Reduced glutathione + H2O2 => Oxidized glutathione + H2O; tissue liver; cofactor NADPH; rate law Michaelis-Menten; 37 °C; concentration(H2O2) 1e-05 to 0.0003 M, concentration(Reduced glutathione) 0.0015 to 0.02 M, concentration(unknown compound) 0.02 to 0.09 mg/ml, Km(Reduced glutathione) 0.0105 ± 0.0023 M, Vmax 1.267e-07 ± 5.167e-08 katal g^-1
  H2O2 + Reduced glutathione => Oxidized glutathione + H2O; tissue heart; cofactor NADPH; rate law Michaelis-Menten; 37 °C; concentration(Reduced glutathione) 0.0015 to 0.02 M, Vmax 1.65e-08 ± 5e-09 katal g^-1, concentration(unknown compound) 0.035 to 0.08 mg/ml, Km(Reduced glutathione) 0.0075 ± 0.0017 M, concentration(H2O2) 1e-05 to 0.0003 M
  H2O2 + Reduced glutathione => Oxidized glutathione + H2O; tissue AS-30D; cofactor NADPH; rate law Michaelis-Menten; 37 °C; concentration(H2O2) 1e-05 to 0.0003 M, concentration(Reduced glutathione) 0.0015 to 0.02 M, Km(H2O2) 2.8e-05 ± 1.2e-05 M, concentration(unknown compound) 0.04 to 0.17 mg/ml, Vmax 9e-09 ± 3e-09 katal g^-1
  H2O2 + Reduced glutathione => Oxidized glutathione + H2O; tissue liver; cofactor NADPH; rate law Michaelis-Menten; 37 °C; Km(H2O2) 5.5e-05 ± 2.5e-05 M, Vmax 1.267e-07 ± 5.167e-08 katal g^-1, concentration(H2O2) 1e-05 to 0.0003 M, concentration(unknown compound) 0.02 to 0.09 mg/ml, concentration(Reduced glutathione) 0.0015 to 0.02 M
  Reduced glutathione + H2O2 => Oxidized glutathione + H2O; tissue heart; cofactor NADPH; rate law Michaelis-Menten; 37 °C; Vmax 1.65e-08 ± 5e-09 katal g^-1, Km(H2O2) 2.22e-05 M, concentration(Reduced glutathione) 0.0015 to 0.02 M, concentration(unknown compound) 0.035 to 0.08 mg/ml, concentration(H2O2) 1e-05 to 0.0003 M
Saccharomyces cerevisiae: glutathione peroxidase (EC 1.11.1.9).
  H2O2 + Reduced glutathione => H2O + Oxidized glutathione; rate law Michaelis-Menten; pH 7.4; concentration(unknown compound) 1.25e-07 M, Km(H2O2) 0.00088 M, concentration(H2O2) 0 to 0.004 M, concentration(Reduced glutathione) 0.001 M, Vmax 0.001837 mol s^-1 g^-1
  H2O2 + Reduced glutathione => H2O + Oxidized glutathione; rate law Michaelis-Menten; pH 7.4; Vmax 0.0008067 mol s^-1 g^-1, Km(H2O2) 0.0022 M, concentration(Reduced glutathione) 0.001 M, concentration(unknown compound) 1.25e-07 M, concentration(H2O2) 0 to 0.0045 M
Saccharomyces cerevisiae: glutathione peroxidase (EC 1.11.1.9), GRX2 (P17695). Source: Role of yeast glutaredoxins as glutathione S-transferases (PMID 12684511).
  H2O2 + Reduced glutathione => Oxidized glutathione + H2O; rate law Michaelis-Menten; pH 7.4; kcat 52.9 s^-1, kcat/Km(H2O2) 2.6e+04 M^-1 s^-1, Km(H2O2) 0.002 M, concentration(Reduced glutathione) 0.001 M
Saccharomyces cerevisiae: glutathione peroxidase (EC 1.11.1.9), GRX1 (P25373). Source: Role of yeast glutaredoxins as glutathione S-transferases (PMID 12684511).
  H2O2 + Reduced glutathione => H2O + Oxidized glutathione; rate law Michaelis-Menten; pH 7.4; Km(H2O2) 0.00088 M, concentration(Reduced glutathione) 0.001 M, kcat/Km(H2O2) 5.3e+04 M^-1 s^-1, concentration(unknown compound) 1.25e-07 M, kcat 47.1 s^-1